Pathway figure: Illustration of the DEBS PKS from the erythromycin biosynthetic pathway
Paper: Synthesis and Biochemical Analysis of Complex Chain-Elongation Intermediates for Interrogation of Molecular Specificity in the Erythromycin and Pikromycin Polyketide Synthases. Jonathan D. Mortison, et al. J Am Chem Soc. ;131(43):15784-15793. PMC2796446, Figure 1

Caption: Illustration of the DEBS PKS from the erythromycin biosynthetic pathway. DEBS is responsible for generation of the aglycone 6-deoxyerythronolide B (6-DEB).
